Cytochrome P-450 reduced form
KEGG compound C06110

Reactions:
  Cytochrome P-450 oxidized form + NADPH <=> Cytochrome P-450 reduced form + NADP+ + H+ (R05102, EC 1.6.2.4)

Comment:
  Generic compound in reaction hierarchy

Cross-references:
  PubChem: 8372
  ChEBI: 4058
